# monoisononyl phthalate
Type: chemical
Organism: Homo sapiens
Identifier: CHEBI:132593

Curated causal relations that act on it:
diisononyl phthalate (chemical) up-regulates the quantity of monoisononyl phthalate (chemical) as its precursor.
  Evidence (PMID 33125036; in vitro): The primary metabolite of DiNP is monoisononyl-phthalate (MiNP) and the secondary metabolites include three oxidative derivatives of DiNP, which have been identified mainly in urine: mono-oxoisononyl phthalate (MOINP or oxo-MiNP), mono-carboxyisooctyl phthalate (MCIOP, MCOP or cx-MiNP), and mono-hydroxyisononyl phthalate (MHINP or OH-MiNP).